baeR regulon
Escherichia coli str. K-12 substr. MG1655, Abasy Atlas

Regulator gene: b2079, DNA-binding transcriptional activator BaeR

Activated targets (8):
- spy (b1743), ATP-independent periplasmic chaperone: strong evidence
- baeR (b2079), BaeR transcriptional regulator: strong evidence
- baeS (b2078), BaeS sensory histidine kinase: strong evidence
- mdtC (b2076), MdtABC-TolC multidrug efflux system - membrane subunit: strong evidence
- mdtB (b2075), MdtABC-TolC multidrug efflux system - membrane subunit: strong evidence
- mdtA (b2074), MdtABC-TolC multidrug efflux transport system - putative membrane fusion protein: strong evidence
- acrD (b2470), AcrAD-TolC multidrug efflux system - permease subunit: strong evidence
- mdtD (b2077), predicted transport protein MdtD: strong evidence
